Receptor: GLP2R
Organism: Homo sapiens
Protein name: Glucagon-like peptide 2 receptor

Ligands in cell-cell communication lists:
1. GCG (Pro-glucagon): listed by Baccin 2019 (via LIANA), CellChatDB (via LIANA), CellChatDB v2, CellPhoneDB (via LIANA), CellPhoneDB v5, CellTalkDB, Cellinker (via LIANA), ConnectomeDB2025, EMBRACE (via LIANA), Guide to Pharmacology (via LIANA), HPMR (via LIANA), LIANA consensus, LRdb, NicheNet v1, NicheNet v2, OmniPath ligrecextra, Pavlicev 2017, Qiao 2014, Ramilowski 2015, connectomeDB2020, iTALK; GCG signalling; secreted signaling; KEGG: hsa04080; Signaling by Pro-glucagon precursor; ligand-receptor; secreted ligand; literature supported; stimulation; PMID 9990065, 11738243, 24990862, 33239759
2. CALM1 (Calmodulin-1): listed by CellTalkDB, LIANA consensus, LRdb, NicheNet v1, OmniPath ligrecextra, iTALK; predicted; PMID 32196115, 15670850
3. ADCYAP1 (Pituitary adenylate cyclase-activating polypeptide): listed by NicheNet v1; predicted
4. ADM (Pro-adrenomedullin): listed by NicheNet v1; predicted
5. ADM2 (Protein ADM2): listed by NicheNet v1; predicted
6. AVP (Vasopressin-neurophysin 2-copeptin): listed by NicheNet v1; predicted
7. CALCA (Calcitonin gene-related peptide 1): listed by NicheNet v1; predicted
8. CALCB (Calcitonin gene-related peptide 2): listed by NicheNet v1; predicted
9. CGA (Glycoprotein hormones alpha chain): listed by NicheNet v1; predicted
10. CRH (Corticotropin-releasing hormone): listed by NicheNet v1; predicted
11. FSHB (Follitropin subunit beta): listed by NicheNet v1; predicted
12. GHRH (Somatoliberin): listed by NicheNet v1; predicted
13. GIP (Gastric inhibitory polypeptide): listed by NicheNet v1; predicted
14. IAPP (Islet amyloid polypeptide): listed by NicheNet v1; predicted
15. INSL3 (Insulin-like 3): listed by NicheNet v1; predicted
16. LHB (Lutropin subunit beta): listed by NicheNet v1; predicted
17. NPS (Neuropeptide S): listed by NicheNet v1; predicted
18. POMC (Pro-opiomelanocortin): listed by NicheNet v1; predicted
19. PTH (Parathyroid hormone): listed by NicheNet v1; predicted
20. PTH2 (Tuberoinfundibular peptide of 39 residues): listed by NicheNet v1; predicted
21. PTHLH (Parathyroid hormone-related protein): listed by NicheNet v1; predicted
22. RLN1 (Prorelaxin H1): listed by NicheNet v1; predicted
23. RLN2 (Prorelaxin H2): listed by NicheNet v1; predicted
24. RLN3 (Relaxin-3): listed by NicheNet v1; predicted
25. SCT (Secretin): listed by NicheNet v1; predicted
26. TSHB (Thyrotropin subunit beta): listed by NicheNet v1; predicted
27. VIP (VIP peptides): listed by NicheNet v1; predicted